Simplified schemes of the three Wnt signaling cascades
Wnt signaling in breast organogenesis. Kata Boras-Granic, et al. Organogenesis. 2008 Apr-Jun;4(2):116-122. PMC2634257, F1

Simplified schemes of the three Wnt signaling cascades. (A) Canonical Pathway. A Wnt ligand binds to a Frizzled receptor and a co-receptor of low density lipoprotein (Lrp) family. Dishevelled (Dvl) and β-catenin are required to transduce the Wnt signal, leading to a transcriptional response mediated by transcription factors of the Tcf/Lef1 family. (B) Planar cell Polarity pathway. In this pathway, Dvl also transduces signals although independent of β-catenin activating JNK and Rho kinase cascades. (C) The Wnt/Ca2+pathway signals via heterotrimeric G-proteins to mobilize intracellular Ca2+ and stimulate protein kinase C (PKC). The requirement for Dvl is controversial. In vertebrates this pathway is activated by the same ligands as (B). Dapper, a Dvl-associated antogonist, antagonizes both (A and B) pathways.

Possible Mus musculus genes, matched automatically to the figure's text: Rho, Daam1, Ctnnb1, Lef1
